# FOWLER_COLD_WS-2_UP

Organism: Arabidopsis thaliana
Source: PlantGSEA

Upregulated genes in Ws-2 ecotype with cold treatment (Table S1/2 PubmedID:12172015)

Significantly, CBF expression at warm temperatures repressed the expression of eight genes that also were downregulated by low temperature, indicating that in addition to gene induction, gene repression is likely to play an integral role in cold acclimation.

Genes (215):
ABCI21, CAMBP25, COBL8, OEP16-1, PWP2, ERD9, ERF5, AT5G66390, AT4G33920, MYBR1, SWA1, BGLU9, AT4G04940, CYP81D5, ERF4, LTI65, IAA1, AT2G23120, LEA4-5, AT2G18890, IBH1, PYRD, CLC-B, COL1, APR2,
STH, UCP5, AT3G47800, AT3G49960, BLH4, AT2G41190, AT2G32210, AT4G27560, BBX32, AT1G21670, NLM1, TCP2, GSTU6, LZF1, AT2G30020, AT3G27330, PHR1, AT4G27360, WRKY33, RHA3B, AGL20, SULTR3;1, SD1-29, ACS6, BETA-VPE,
MYB32, STZ, WRKY22, AT5G46900, PRR9, XTH33, DEAR3, HB-12, AT2G22590, ZAT6, GolS1, AT1G08890, BGLU21, AT2G27420, BBX19, MYB13, DFL2, AT1G14170, AT4G32190, AT4G15430, AT4G08260, GH3.3, HSPRO2, BBX18, TT5,
AT1G52100, FMO GS-OX4, GLL22, AT1G05170, CBF1, AT1G49450, AT3G01190, CT-BMY, AT1G62660, DREB1A, HAT2, MLO12, XTH17, EXLA2, PSK2, AT4G22470, MYB70, AT1G30640, AT1G04570, AT4G12750, ESL1, KCS2, AT1G30700, PDF2.1, AT4G26220,
PP2-A5, MYB77, ChiC, AT1G11960, GolS4, AT4G33550, AT5G17820, ENODL2, TCP9, AT4G33980, COR413-PM1, RAP2.1, AT1G52050, PGSIP7, AT4G36010, SUS1, ERD3, SERPIN1, UGT84A1, CIPK7, MYB73, HB-2, AT1G52070, AT4G30170, PRMT11,
PMH1, EARLI1, PER64, GRP23, AT2G34930, MSS3, AT4G20860, AT1G22730, FIB2, AT1G64890, AT2G16890, UMAMIT11, AT3G21490, PUB19, PAL2, AT2G36220, RHS19, ASE2, ADS2, ELIP1, AT4G23500, STRS2, AT1G23710, AT2G41640, KIN2,
IAA19, COR47, TCH2, AZI1, WRKY53, AT4G33070, AT1G03520, CBF2, FLS1, F3H, CEP2, AT4G01870, DI21, PIL1, AT2G47890, AT2G18900, LTI30, TCH4, GI, BCB, AT4G25730, GolS3, AT2G24560, ERF6, CRF2,
RHL41, RbcX1, AT3G15450, LTI78, M17, OLEO2, AT4G27280, RAP2.6, GRP3S, GALS3, G3Pp4, AT2G39040, AT1G10410, AT1G02810, AT2G32020, AT2G27080, IP5PII, CCA1, ERD7, AT2G39710, RAV1, AT1G05250, COR15B, AT2G28400, XTH14,
MAPKKK14, AT2G17280, ARR7, ERD10, AT4G35320, CDF3, RAP2.7, RD26, CZF1, LEA14, P5CS2, RR5, CIPK4, PR1, AT4G21570

Authors: Sarah Fowler and Michael F. Thomashow
Collection: Literature
